Possible Homo sapiens genes, matched automatically to the figure's text: GALT, OGT, GALK1, GALE, GAL

Caption: PagP is the only known OM enzyme of LPS biosynthesis in E. coli, and it serves to transfer a palmitate chain from a phospholipid to lipid A with the production of a lysophospholipid by-product. Lipid A palmitoylation attenuates endotoxin signaling through the host TLR4 pathway and affords resistance to cationic antimicrobial peptides. PagP measures the phospholipid palmitate chain in its hydrocarbon ruler, which is only accessible from the OM external leaflet. A defect in cytoplasmic lipid A myristoylation triggers PagP activity in the OM of E. coli O157:H7. Activated PagP not only palmitoylates lipid A at the cell surface, to partially compensate for lipid A underacylation, but also separately initiates signal transduction through its periplasmic amphipathic α-helix. Signal transduction exerts negative control on the cytoplasmic UDP-Glc pool and leads to a truncation of the R3 core oligosaccharide.
Paper: PagP Activation in the Outer Membrane Triggers R3 Core Oligosaccharide Truncation in the Cytoplasm of Escherichia coli O157:H7. Abigail E. Smith, et al. J Biol Chem. ;283(7):4332-4343. PMC5007128, F9
Pathway figure: PagP Activation in the Outer Membrane Triggers R3 Core Oligosaccharide Truncation in the Cytoplasm of Escherichia coli O157:H7
